cenpj (ZFIN:ZDB-GENE-030131-6323)
Organism: Danio rerio
Type: Gene Ontology causal activity model

Annotated activities:
- cpap has protein binding; input stil [physical interaction: PMID 24052813]